Reaction catalysed:
- 4-[(2-hydroxyethoxy)carbonyl]benzoate + H2O = terephthalate + ethylene glycol + H(+)
Rhea reactions: 4-[(2-hydroxyethoxy)carbonyl]benzoate + H2O = terephthalate + ethylene glycol + H(+) (RHEA:49532)

Swiss-Prot proteins (1 in 1 organisms):
- Pseudideonella sakaiensis (Ideonella sakaiensis): ISF6_0224 (A0A0K8P8E7)

This is EC 3.1.1.102, mono(ethylene terephthalate) hydrolase.
Other names: MHETase; MHET hydrolase
Class: Hydrolases (EC 3.-.-.-) > Acting on ester bonds (EC 3.1.-.-) > Carboxylic ester hydrolases (EC 3.1.1.-)
Comments:
- The enzyme, isolated from the bacterium Ideonella sakaiensis, has no activity with poly(ethylene terephthalate) PET (cf. EC 3.1.1.101).
